Pathway figure: Biochemical pathway for synthesis of C6 volatiles in tomato
Paper: A Comparison of the Effects of FATTY ACID DESATURASE 7 and HYDROPEROXIDE LYASE on Plant–Aphid Interactions. Jiamei Li, et al. Int J Mol Sci. 2018 Apr;19(4):1077. PMC5979546, F1
Possible Homo sapiens genes, matched automatically to the figure's text: LOX, ADH1C, ADH5, ADHFE1, ADH1A, ADH4, ADH7, ADH1B, ADH6

Caption: Biochemical pathway for synthesis of C6 volatiles in tomato. In tomato, C6 volatiles are synthesized from the polyunsaturated fatty acids linoleic acid (C18:2) and linolenic acid (C18:3) through the successive action of the enzymes lipoxygenase (LOX), hydroperoxide lyase (HPL), alcohol dehydrogenase (ADH), and isomerization factor (IF). FATTY ACID DESATURASE 7 (FAD7) is an omega-3 FAD that desaturates linoleic acid (C18:2) to generate linolenic acid (C18:3).
